Ortholog: slit 2
KEGG ortholog K06839
Symbol: SLIT2

Pathways
- Axon guidance (map04360)
- Axon regeneration (map04361)
- IgSF CAM signaling (map04517)

Functional classification
- KEGG Orthology (KO) > Brite Hierarchies > Protein families: signaling and cellular processes > Glycosaminoglycan binding proteins
- Glycosaminoglycan binding proteins > Heparan sulfate / Heparin > Axon guidance molecules

Genes in model organisms
- Homo sapiens (human): SLIT2
- Mus musculus (house mouse): Slit2
- Drosophila melanogaster (fruit fly): sli
- Caenorhabditis elegans (nematode): slt-1
- Rattus norvegicus (rat): Slit2
- Danio rerio (zebrafish): slit2

References
- Itoh A et al. Cloning and expressions of three mammalian homologues of Drosophila slit suggest possible roles for Slit in the formation and maintenance of the nervous system. Brain Res Mol Brain Res 62:175-86 (1998) PMID:9813312
- Hohenester E. Structural insight into Slit-Robo signalling. Biochem Soc Trans 36:251-6 (2008) doi:10.1042/BST0360251
